Relations of Homo sapiens OGDHL in Comparative Toxicogenomics Database, through Pathway Commons
Pathway Commons computed the links between genes from records about chemicals. Many just mean that two genes share a chemical or a treatment in the cited papers.

OGDHL has its expression controlled by NOG [PMID 27188386].
OGDHL is affected by 2,3,7,8-tetrachlorodibenzodioxine [PMID 22298810]; 2-palmitoylglycerol [PMID 37199045]; N-Nitrosopyrrolidine [PMID 32234424]; O-methyleugenol [PMID 32234424]; Resveratrol [PMID 26667767]; aflatoxin B1 [PMID 20106945, 22100608, 27153756]; aldehyde [PMID 25014914]; all-trans-retinoic acid [PMID 33167477]; aristolochic acid A [PMID 33212167]; atrazine [PMID 22378314, 31315571]; benzo[a]pyrene [PMID 27901495, 32234424]; butanal [PMID 26079696]; cadmium atom [PMID 21120746]; copper(II) sulfate [PMID 19549813]; cyclosporin A [PMID 20106945, 25562108, 27989131]; dinophysistoxin 1 [PMID 28939011]; dorsomorphin [PMID 27188386]; doxorubicin [PMID 29803840]; entinostat [PMID 26272509, 27188386]; ivermectin [PMID 32959892]; lead(0) [PMID 28903495]; lipopolysaccharide [PMID 26667767]; menadione [PMID 20044591]; methamphetamine [PMID 25290377, 36914120]; paracetamol [PMID 25704631, 29067470, 33387578].
OGDHL is affected by pentanal [PMID 26079696]; propanal [PMID 26079696]; tris(2-butoxyethyl) phosphate [PMID 29024780]; valproic acid [PMID 24383497, 25979313, 26272509, 27188386, 28001369]; zoledronic acid [PMID 24714768].